Glycan: iGb3-Cer
KEGG glycan G00403
Also called: (Gal)2 (Glc)1 (Cer)1

[Properties]
Mass: 486.4 (Cer)
Composition: (Gal)2 (Glc)1 (Cer)1

[Reactions]
UDP-D-galactose + Lactosylceramide <=> UDP + iGb3-Cer (R11320, EC 2.4.1.87)
UDP-N-acetyl-D-galactosamine + iGb3-Cer <=> UDP + iGb4-Cer (R11321, EC 2.4.1.79)

[Pathways]
Glycosphingolipid biosynthesis - globo and isoglobo series (map00603)
Metabolic pathways (map01100)

[Classification]
Lipids > SP  Sphingolipids > SP05 Neutral glycosphingolipids > SP0506 Galalpha1-3Galbeta1-4Glc- (Isoglobo series)

[Comment]
Same as: C13924

[Cross-references]
CCSD
:
308
309
310
4765
9146
11642
14544
15148
15504
16139
16340
17709
21113
21121
22261
25492
30872
35958
36161
38024
45301
46802
GlyTouCan:
G78074HX
LIPIDMAPS:
LMSP0506AQ00
JCGGDB:
JCGG-STR027164
